Relations of Homo sapiens NSF in Comparative Toxicogenomics Database, through Pathway Commons
Gene-to-gene relations here were derived automatically, often by joining two papers through a shared chemical. They need not mean that one gene acts on the other.

NSF has its expression controlled by FGF2 [PMID 37664457]; PON1 [PMID 21673326].
NSF has its state changed by AQP7 [PMID 11972053, 32406909]; AQP9 [PMID 11972053, 19341753, 32406909]; AS3MT [PMID 28537708, 32406909]; CTSL [PMID 23968587, 32406909]; GSTO1 [PMID 16930657, 32406909]; PNP [PMID 12928150, 19248796, 32406909]; SLCO1B1 [PMID 16479312, 32406909].
NSF is affected by (-)-epigallocatechin 3-gallate [PMID 22079256]; 2-methylcholine [PMID 21179406]; 4,4'-sulfonyldiphenol [PMID 34186270]; Bisphenol B [PMID 34186270]; CGP 52608 [PMID 28238834]; FR900359 [PMID 37730182]; Lactic Acid [PMID 30851411]; N(alpha)-methyl-L-tryptophan [PMID 31054353]; Salinomycin [PMID 19682730]; aflatoxin B1 [PMID 27153756]; aristolochic acid A [PMID 33212167]; arsenite(3-) [PMID 32406909]; benzatropine [PMID 34122009]; butanal [PMID 26079696]; clozapine [PMID 34122009]; cocaine [PMID 12629581]; copper(II) sulfate [PMID 19549813]; cyclosporin A [PMID 20106945, 21163907, 25562108]; dimethylarsinous acid [PMID 16507463]; haloperidol [PMID 34122009]; irinotecan [PMID 18927307]; ivermectin [PMID 32959892]; manganese(II) chloride [PMID 27913844]; nickel atom [PMID 23195993]; paracetamol [PMID 22230336, 33387578].
NSF is affected by potassium chromate [PMID 22079256]; testosterone [PMID 33359661]; valproic acid [PMID 25979313].
NSF is in a complex with G3BP1; RORA.